Kinetic measurements of one enzymatic reaction
Homo sapiens: prostaglandin-D synthase (EC 5.3.99.2), APP (P05067), PTGDS (P41222). Source: Lipocalin-type prostaglandin D synthase/beta-trace is a major amyloid beta-chaperone in human cerebrospinal fluid (PMID 17404210).
  forward direction; tissue cerebrospinal fluid
Homo sapiens: prostaglandin-D synthase (EC 5.3.99.2), PTGDS (P41222), APP (P05067). Source: Lipocalin-type prostaglandin D synthase/beta-trace is a major amyloid beta-chaperone in human cerebrospinal fluid (PMID 17404210).
  forward direction; tissue cerebrospinal fluid

Reaction: L-PGDS + Amyloid-beta protein 40 <-> Enzyme-ligand complex (SABIO-RK)